Reaction: Cholesterol-Ester-5,8,11-Eico (MNXM1092245) + H2O (WATER) = 5Z,8Z,11Z-Eicosatrienoic Acid (MNXM1371635) + cholesterol (MNXM726122)
Not balanced or not checked.
Compounds:
- Cholesterol-Ester-5,8,11-Eico (MNXM1092245; biggM:M01469)
- H2O (WATER; mnx:WATER), H2O, charge 0, SMILES [H]O[H]
- 5Z,8Z,11Z-Eicosatrienoic Acid (MNXM1371635; biggM:M02457), C20H34O2, charge 0, SMILES CCCCCCCC/C=C/C/C=C/C/C=C/CCCC(=O)O
- cholesterol (MNXM726122; chebi:16113), C27H46O, charge 0, SMILES CC(C)CCC[C@@H](C)[C@H]1CC[C@H]2[C@@H]3CC=C4C[C@@H](O)CC[C@]4(C)[C@H]3CC[C@]12C

The same reaction in each source database:
- BiGG: Chsterol c + 5Z,8Z,11Z-Eicosatrienoic Acid = H2O H2O + Cholesterol-Ester-5,8,11-Eico

Names: Steryl-Ester Acylhydrolase

Source identifiers: BiGG HMR_3710
MetaNetX MNXR158787
